Organism: Mus musculus

Receptors in cell-cell communication lists:
Pecam1 (Platelet endothelial cell adhesion molecule): listed by ConnectomeDB2025, LIANA mouse consensus; inferred from the human pair; PMID 20194726

Ligand: Cd177
Protein name: CD177 antigen